NADHc generated by sorbitol oxidation is reoxidized to NAD+c largely by enzymes that promote the development of diabetic complications
Early Neural and Vascular Dysfunctions in Diabetic Rats Are Largely Sequelae of Increased Sorbitol Oxidation. Yasuo Ido, et al. Antioxid Redox Signal. 2010 Jan 1;12(1):39-51. PMC2821145, FIG. 3

NADHc generated by sorbitol oxidation is reoxidized to NAD+c largely by enzymes that promote the development of diabetic complications. (A) Under steady-state normoglycemic conditions, glucose is metabolized via glycolysis to synthesize ATP [in the cytoplasm via substrate phosphorylation (SP) and in mitochondria via oxidative phosphorylation (OP)] only after electrons and protons are transferred from GA3P to oxidized NAD+c (by GA3P-DH), reducing it to NADHc followed by downstream formation of pyruvate equimolar to NADHc. Electrons and protons carried by NADHc can be transferred into mitochondria via the malate-aspartate (Mal-Asp) and glycerol phosphate (G3P) electron shuttles (❸); pyruvate can be transferred into mitochondria via a mitochondrial pyruvate carrier. All cells generate NADHc and pyruvate via glycolysis faster than they are used for ATP synthesis in mitochondria. Excess NADHc is reoxidized to NAD+c largely by lactate dehydrogenase (LDH), coupled to reduction of excess pyruvate to lactate (❶) that diffuses out of the cell (e.g., for retina: 30, 50; for nerve: OAS IV). Much smaller amounts of glucose are metabolized by the sorbitol pathway through which sorbitol dehydrogenase (SDH) catalyzes oxidation of sorbitol to fructose coupled to reduction of equimolar NAD+c to NADHc. However, SDH does not generate pyruvate required for reoxidation of NADHc to NAD+c by LDH. This NADHc is reoxidized to NAD+c largely via alternative pathways (❷): (1) NADH-driven oxidases that generate basal levels of superoxide (O2−) and (2) glycerol 3-phosphate-DH (G3P-DHc), which fuels synthesis of basal levels of diacylglycerol (DAG) and protein kinase C (PKC) activity. Both of these mechanisms of reoxidation of NADHc to NAD+c maintain normal steady-state ratios of NADH/NAD+c = (lactate/pyruvate) × KLDH ( in Methods). (B) Hyperglycemia augments glucose metabolism via glycolysis and via the sorbitol pathway. In normal rat retina and sciatic nerve endoneuria incubated in 30 vs. 5 mM glucose, glycolysis was increased ∼1.5 fold [manifested by increased lactate production] (, , current OAS-IV). Oxidation of sorbitol in the same endoneuria (manifested by production of fructose equimolar to NADHc) was increased ∼11-fold. Because oxidation of sorbitol does not form pyruvate, NADHc levels increase by 1.5- to twofold (manifested by increased ratios of NADH/NAD+c in , and ; refs., –, ), and much more NADHc is reoxidized to NAD+c via alternative pathways (❷) (i.e., by NADHc-driven oxidases that increase superoxide production and by G3P-DHc, which increases synthesis of diacylglycerol (DAG), activation of protein kinase C (PKC), and activation of NADPH-driven oxidases to augment superoxide production further. The 1.5- to twofold increases in NADHc also may contribute to product inhibition of GA3P-DH, which increases levels of GA3P and DHAP (i.e., triose phosphates-TP (, , , OAS IV) that are in equilibrium. Nonenzymatic degradation of TP (primarily DHAP) forms methylglyoxal (MG), a potent nonenzymatic glycation agent. (For interpretation of the references to color in this figure legend, the reader is referred to the web version of this article at www.liebertonline.com/ars).
